Phosphatidylglycerophosphate (dihexadec-9-enoyl, n-C16:1) (cpd26451) in ModelSEED biochemistry

formula C38H69O13P2, charge -3, mass 798.0; SMILES CCCCCC/C=C\CCCCCCCC(=O)OC[C@H](COP(=O)([O-])OC[C@@H](O)COP(=O)([O-])[O-])OC(=O)CCCCCCC/C=C\CCCCCC; InChIKey PTJJTQQVMKSSOK-NWHZUZAFSA-K

Synonyms: phosphatidylglycerolphosphate (1,2-di-palmitoleoyl); phosphatidylglycerolphosphate (dihexadec-9-enoyl, n-C16:1)

MetaCyc CPD0-2230

Formed in:
- H2O [inside] + ATP [inside] + Phosphatidylglycerophosphate (dihexadec-9-enoyl, n-C16:1) [inside] => ADP [inside] + Phosphate [inside] + H+ [inside] + Phosphatidylglycerophosphate (dihexadec-9-enoyl, n-C16:1) [outside] (rxn18348, EC 3.6.3.1)
Consumed in:
- H2O + Phosphatidylglycerophosphate (dihexadec-9-enoyl, n-C16:1) => Phosphate + phosphatidylglycerol (dihexadec-9-enoyl, n-C16:1) (rxn36938, EC 3.1.3.27)